3 reactions in ModelSEED biochemistry, ordered through shared intermediates.

1. 2'-deoxymugineic acid,2-oxoglutarate:oxygen oxidoreductase(2-hydroxylating) (rxn04966): O2 + 2-Oxoglutarate + 2'-Deoxymugineic acid => CO2 + Succinate + Mugineic acid. EC 1.14.11.24
2. mugineic acid,2-oxoglutarate:oxygen oxidoreductase (3-hydroxylating) (rxn04967): O2 + 2-Oxoglutarate + Mugineic acid => CO2 + Succinate + 3-Epihydroxymugineic acid. EC 1.14.11.25
3. 2'-deoxymugineic acid,2-oxoglutarate:oxygen oxidoreductase (3-hydroxylating) (rxn04968): O2 + 2-Oxoglutarate + 2'-Deoxymugineic acid => CO2 + Succinate + 3-Epihydroxy-2'-deoxymugineic acid. EC 1.14.11.25

These steps belong to the MetaCyc pathway hydroxylated mugineic acid phytosiderophore biosynthesis.
Classes: Siderophore Biosynthesis; Secondary Metabolite Biosynthesis